SOCS6: pathway-derived functional interactions
Reactome functional interaction network. Organism: Homo sapiens.

SOCS6 inhibits (-) [inhibition] JAK1, JAK2.
SOCS6 is acted on by [catalysis] COPS2, COPS3, COPS4, COPS5, COPS6, COPS7A, COPS7B, COPS8, GPS1.
SOCS6 is functionally linked, without direction, to [same complex, shared input] CAND1, CCDC22, COMMD1, DCUN1D1, FLT3, FLT3LG, KIT, KITLG, NEDD8, UBE2F.
SOCS6 is functionally linked, without direction, to [same complex] CUL5, ELOB, ELOC, RNF7.